A drug

[Properties]
Formula: C6724H10360N1748O2152P4S42
Exact mass: 151494.2190
Mol weight: 151587.32
Type: Antibody-drug conjugate

[Efficacy]
Anti-inflammatory

[Targets]
TNF (TNFA, TNFSF2)

[Pathways of the targets]
TNF signaling pathway (hsa04668)

Name of this drug: Adalimumab fosimdesonide (USAN/INN)
KEGG drug D12790

[Classification]
Target-based classification of drugs > Cytokines and receptors > Cytokines > Tumor necrosis factors > TNF (TNFA, TNFSF2)

[Cross-references]
CAS: 2402772-93-2
PubChem: 497621203
